MNXR119094: lysophospholipase

Reaction: (9Z)-octadecenoate + H(+) + sn-glycero-3-phosphoethanolamine = 1-(9Z-octadecenoyl)-sn-glycero-3-phosphoethanolamine + H2O
Mass and charge balanced.
Compounds:
- (9Z)-octadecenoate (MNXM1364393; chebi:30823), C18H33O2, charge -1, SMILES CCCCCCCC/C=C\CCCCCCCC(=O)[O-]
- H(+) (MNXM1; mnx:PROTON), H, charge 1, SMILES [H+]
- sn-glycero-3-phosphoethanolamine (MNXM734941; chebi:143890), C5H14NO6P, charge 0, SMILES [NH3+]CCOP(=O)([O-])OC[C@H](O)CO
- 1-(9Z-octadecenoyl)-sn-glycero-3-phosphoethanolamine (MNXM32955; chebi:74971), C23H46NO7P, charge 0, SMILES CCCCCCCC/C=C\CCCCCCCC(=O)OC[C@@H](O)COP(=O)([O-])OCC[NH3+]
- H2O (WATER; mnx:WATER), H2O, charge 0, SMILES [H]O[H]
EC numbers: 3.1.1.5 (lysophospholipase)

The same reaction in each source database:
- MetaCyc RXN-15035: 1-(oleoyl)-sn-glycero-3-phosphoethanolamine + H2O => sn-glycero-3-phosphoethanolamine + oleate + H+
- Rhea 40895: 1-(9Z-octadecenoyl)-sn-glycero-3-phosphoethanolamine + H2O = sn-glycero-3-phosphoethanolamine + (9Z)-octadecenoate + H(+)
- ModelSEED rxn43912: H2O + 1-(9Z-octadecenoyl)-sn-glycero-3-phosphoethanolamine = H+ + Oleate + Glycerophosphoethanolamine
